L-arginine biosynthesis in Micrococcus luteus (strain ATCC 4698 / DSM 20030 / JCM 1464 / CCM 169 / CCUG 5858 / IAM 1056 / NBRC 3333 / NCIMB 9278 / NCTC 2665 / VKM Ac-2230) (Micrococcus lysodeikticus)

Class: Amino-acid biosynthesis

Sub-pathway: N(2)-acetyl-L-ornithine from L-glutamate
Step 3 of 4: N-acetyl-gamma-glutamyl-phosphate reductase, gene argC (Mlut_14420), UniProt C5CAN3, EC 1.2.1.38
  N-acetyl-L-glutamate 5-semialdehyde + phosphate + NADP(+) = N-acetyl-L-glutamyl 5-phosphate + NADPH + H(+) [RHEA:21588]
  Location: Cytoplasm
  Evidence for the pathway: by sequence model

Sub-pathway: carbamoyl phosphate from bicarbonate
Step 1 of 1: Carbamoyl phosphate synthase large chain, gene carB (Mlut_12580), UniProt C5CCF1, EC 6.3.4.16, 6.3.5.5
  hydrogencarbonate + L-glutamine + 2 ATP + H2O = carbamoyl phosphate + L-glutamate + 2 ADP + phosphate + 2 H(+) [RHEA:18633]
  hydrogencarbonate + NH4(+) + 2 ATP = carbamoyl phosphate + 2 ADP + phosphate + 2 H(+) [RHEA:18029]
  Cofactors: Mg(2+), Mn(2+)
  Evidence for the pathway: by sequence model

Sub-pathway: L-arginine from L-ornithine and carbamoyl phosphate
Step 2 of 3: Argininosuccinate synthase, gene argG (Mlut_14340), UniProt C5CAM5, EC 6.3.4.5
  L-citrulline + L-aspartate + ATP = 2-(N(omega)-L-arginino)succinate + AMP + diphosphate + H(+) [RHEA:10932]
  Location: Cytoplasm
  Evidence for the pathway: by sequence model
